Source: MetaCyc pathway diagram

Processes:
1. adenosine + ATP => AMP + H+ + ADP
   catalysed by: adenosine kinase 2 (inhibited by adenosine); adenosine kinase 1; AK

Pathway name: adenine and adenosine salvage VI

Identifier: PWY-6619
